Organism: Bacillus subtilis 168
Source: SubtiWiki

Genes in order:
1. argG (BSU_29450): argininosuccinate synthase, reversible
2. argH (BSU_29440): argininosuccinate lyase

Repressed by: ahrC
Unknown: rnpM

Operon: argG to argH operon
